alizarin biosynthesis

Organisms with evidence: Rubia tinctorum
Source: PlantCyc 17.0

Steps:
1. 1,4-dihydroxy-2-naphthoate + prenyl pyrophosphate => alizarin + pyrophosphate (EC 2.5.1; RXN-9105)
   no enzyme is linked to this step in the database

Identifier: PWY-5802
Pathway class: Quinone Secondary Metabolite Biosynthesis
Linked pathways: 1,4-dihydroxy-2-naphthoate -> 1,4-dihydroxy-2-naphthoate biosynthesis II (plants)
Expected taxonomic range: Rubiaceae
References: PMID 11754943

Summary:
Alizarin is a red pigment found in the roots of the madder (Rubia tinctorum) plant. It was used traditionally as a dye. The biosynthesis of alizarin in plant cell culture can be induced by oomycetes elicitor, suggesting a biological role of alizarin in plant defense. In addition to alizarin, the madder plant also accumulates many other anthraquinones, with the major ones being munjstin, and the C-ring glycosides lucidin primeveroside and ruberythric acid. The A ring and B ring of these madder anthraquinones are derived from isochorismate and alpha-ketoglutarate via 1,4-dihydroxy-2-naphthoate, which is also a precursor for the biosynthesis of naphthoqionones such as juglone and lawsone. Radio tracer studies showed that the C ring is derived from DMAPP (dimethylallyldiphosphate) of the MEP pathway, but not the MAV pathway[PMID 11754943]. The reactions leading from DMAPP and 1,4-dihydroxy-2-naphthoate to the anthraquinones are not well characterized. Multiple steps may be involved. It should be pointed out that some plants as well as fungi can synthesize anthraquinones in a different route, specifically, from acetyl-CoA via the polyketide pathway (cited in ).
